Curated chemical-gene interactions, Comparative Toxicogenomics Database
Organism: Mus musculus

The compound results in increased expression of mRNA:
- Il13, Il2, Il4, Il5 (PMID 9328138)

Compound: Quil A (MeSH C046386)
